Rb:E2F2:DP-1 (Rb:E2F2:DP-1 [nucleoplasm])
Signalling relations curated in SPIKE. Organism: Homo sapiens.
Generated from Reactome Rb_E2F2_DP_1__nucleoplasm_1. Matched to Reactome DP-1:E2F2 complex [nucleoplasm]

Complex with members: E2F2, TFDP1, RB1